(2E,4E,8E)-10-(4-hydroxy-6-methoxy-7-methyl-3-oxo-1,3-dihydro-2-benzofuran-5-yl)-4,8-dimethyldeca-2,4,8-trienoyl-CoA (cpd39363) in ModelSEED biochemistry

formula C43H56N7O21P3S, charge -4; SMILES COc1c(C)c2c(c(O)c1C/C=C(\C)CC/C=C(C)/C=C/C(=O)SCCNC(=O)CCNC(=O)[C@H](O)C(C)(C)COP(=O)([O-])OP(=O)([O-])OC[C@H]1O[C@@H](n3cnc4c(N)ncnc43)[C@H](O)[C@@H]1OP(=O)([O-])[O-])C(=O)OC2; InChIKey LYCYPKPOYMXTPA-BSYISINFSA-J

Synonyms: 2E-MFDHMP-3C-CoA(4-); 4-(2E-farnesoyl-CoA)-5-O-methyl-3-hydroxy-6-methyl-phthalide(4-)

ChEBI 167862

Formed in:
- O2 + (4E,8E)-10-(4-hydroxy-6-methoxy-7-methyl-3-oxo-1,3-dihydro-2-benzofuran-5-yl)-4,8-dimethyldeca-4,8-dienoyl-CoA => H2O2 + (2E,4E,8E)-10-(4-hydroxy-6-methoxy-7-methyl-3-oxo-1,3-dihydro-2-benzofuran-5-yl)-4,8-dimethyldeca-2,4,8-trienoyl-CoA (rxn56264)
- (4E,8E)-10-(4-hydroxy-6-methoxy-7-methyl-3-oxo-1,3-dihydro-2-benzofuran-5-yl)-(3R)-hydroxy-4,8-dimethyldeca-4,8-dienoyl-CoA <=> H2O + (2E,4E,8E)-10-(4-hydroxy-6-methoxy-7-methyl-3-oxo-1,3-dihydro-2-benzofuran-5-yl)-4,8-dimethyldeca-2,4,8-trienoyl-CoA (rxn56265)